Cyanidin-3-(p-coumaroyl)-rutinoside-5-glucoside (cpd15008) in ModelSEED biochemistry

formula C42H46O22, charge 0, mass 901.0; SMILES C[C@@H]1O[C@@H](OC[C@H]2O[C@@H](Oc3cc4c(O[C@@H]5O[C@H](CO)[C@@H](O)[C@H](O)[C@H]5O)cc([O-])cc4[o+]c3-c3ccc(O)c(O)c3)[C@H](O)[C@@H](O)[C@@H]2O)[C@H](O)[C@H](O)[C@H]1OC(=O)C=Cc1ccc(O)cc1; InChIKey XSOXQXPLSCSJPY-DHHQULHESA-N

KEGG C16292

Formed in:
- Cyanidin 3-O-rutinoside => Cyanidin-3-(p-coumaroyl)-rutinoside-5-glucoside (rxn07690)
Consumed in:
- Cyanidin-3-(p-coumaroyl)-rutinoside-5-glucoside <=> Peonidin-3-(p-coumaroyl)-rutinoside-5-glucoside (rxn07691, EC 2.1.1.-)